Reaction: ((STAT1_activated)(STAT1_activated)) + Phosphatase <-> ((STAT1_activated)(STAT1_activated)(PP)) (SABIO-RK)

Mus musculus: enzyme, Stat1 (P42225). Source: Control mechanism of JAK/STAT signal transduction pathway (PMID 12527385).
  - STAT1_activated + ((STAT1_activated)(STAT1_activated)) + ((STAT1_activated)(STAT1_activated)) + Phosphatase => STAT1_activated + ((STAT1_activated)(STAT1_activated)(PP)) + ((STAT1_activated)(STAT1_activated)(PP)); tissue liver; bimolecular rate constant 1e+06 M^-1 s^-1, concentration(PP) 5e-08 M, unimolecular rate constant 0.2 s^-1
  - ((STAT1_activated)(STAT1_activated)) + Phosphatase + STAT1_activated + ((STAT1_activated)(STAT1_activated)) => STAT1_activated + ((STAT1_activated)(STAT1_activated)(PP)) + ((STAT1_activated)(STAT1_activated)(PP)); tissue liver; unimolecular rate constant 0.2 s^-1, concentration(PP) 6e-08 M, bimolecular rate constant 1e+06 M^-1 s^-1